neplanocin A
organism not stated, Comparative Toxicogenomics Database, MeSH C031096

Interactions in context:
- neplanocin A binds to and results in decreased activity of AHCY protein (PMID 21226494)
